A KEGG ortholog group

Reactions catalysed
- ATP + Phytic acid <=> ADP + 5-PP-InsP5 (R09087)
- ATP + 1-Diphosinositol pentakisphosphate <=> ADP + 1D-myo-Inositol 1,5-bis(diphosphate) 2,3,4,6-tetrakisphosphate (R10548)

Pathways
- Inositol phosphate metabolism (map00562)
- Metabolic pathways (map01100)
- Phosphatidylinositol signaling system (map04070)
- Autophagy - yeast (map04138)

Functional classification
- Enzymes > 2. Transferases > 2.7  Transferring phosphorus-containing groups > 2.7.4  Phosphotransferases with a phosphate group as acceptor > 2.7.4.21  this ortholog

This ortholog is inositol-hexakisphosphate 5-kinase.
KEGG ortholog K07756
Symbol: IP6K, IHPK
EC: 2.7.4.21

Genes in model organisms
- Homo sapiens (human): IP6K3, IP6K2, IP6K1
- Mus musculus (house mouse): Ip6k3, Ip6k1, Ip6k2
- Drosophila melanogaster (fruit fly): Ip6k
- Caenorhabditis elegans (nematode): F30A10.3
- Saccharomyces cerevisiae (budding yeast): KCS1
- Rattus norvegicus (rat): Ip6k1, Ip6k2, Ip6k3
- Danio rerio (zebrafish): ip6k2a, ip6k2b, ip6k1
- Schizosaccharomyces pombe (fission yeast): kcs1

Cross-references
- GO: 0000832

References
- Saiardi A et al. Synthesis of diphosphoinositol pentakisphosphate by a newly identified family of higher inositol polyphosphate kinases. Curr Biol 9:1323-6 (1999) doi:10.1016/S0960-9822(00)80055-X
